Reaction: Peptides-holder (MNXM1091371) + L-arginine (MNXM739527) = Protein-C-terminal-L-Arginine (MNXM744255) + H2O (WATER)
Mass and charge balanced.
Compounds:
- Peptides-holder (MNXM1091371; seedM:cpd36163), C2H3NO2*2, charge 0, SMILES [*][NH2+][C@@H]([*])C(=O)[O-]
- L-arginine (MNXM739527; chebi:32682), C6H15N4O2, charge 1, SMILES NC(=[NH2+])NCCC[C@H]([NH3+])C(=O)[O-]
- Protein-C-terminal-L-Arginine (MNXM744255; seedM:cpd36556), C8H16N5O3*2, charge 1, SMILES [*][NH2+][C@@H]([*])C(=O)N[C@@H](CCCNC(N)=[NH2+])C(=O)[O-]
- H2O (WATER; mnx:WATER), H2O, charge 0, SMILES [H]O[H]

The same reaction in each source database:
- ModelSEED: H2O + Protein-C-terminal-L-Arginine = L-Arginine + Peptides-holder

Names: carboxypeptidase D; carboxypeptidase E; carboxypeptidase M; carboxypeptidase B; carboxypeptidase U; metallocarboxypeptidase D
EC numbers: 3.4.16.6 (carboxypeptidase D); 3.4.17.10 (carboxypeptidase E); 3.4.17.12 (carboxypeptidase M); 3.4.17.2 (carboxypeptidase B); 3.4.17.20 (carboxypeptidase U); 3.4.17.22 (metallocarboxypeptidase D)
Source identifiers: ModelSEED rxn42094
MetaNetX MNXR184416
